Target: IL1B+IL1R1+IL1RAP
Organism: Homo sapiens
Identifier: complex of P01584_P14778_Q9NPH3

Regulation collected from pathway and interaction resources:
Signalling regulators without a cited paper, each acts on IL1B+IL1R1+IL1RAP: IL1A, IL1B, IL1RN [CellPhoneDB]

Intercellular roles and location: ecm, receptor, secreted, transmembrane